Tyrosine
Azumapecten farreri, Comparative Toxicogenomics Database, MeSH D014443

Effects on cell and tissue processes:
- [sodium arsenate affects amino acid metabolic process] which results in decreased abundance of Tyrosine, in Gills (PMID 36459772)
